PUM2 (pumilio homolog 2 (Drosophila))
Signalling relations curated in SPIKE. Organism: Homo sapiens.

Interacts with: MED23 (Y2H) [PMID 12421765, 17145710]; DAZ1 (Y2H) [PMID 12511597, 17145710]